# Ewing's tumor-associated antigen 1
KEGG ortholog K28856
Symbol: ETAA1

Genes in model organisms:
  Homo sapiens (human): ETAA1
  Rattus norvegicus (rat): 134486336, Etaa1
